MetaCyc pathway class: Chalcone Biosynthesis

ModelSEED biochemistry holds 9 reactions in this class.

Broader classes: Flavonoid Biosynthesis; Phenylpropanoid Derivative Biosynthesis; Secondary Metabolite Biosynthesis

Pathways whose reactions all fall in this class (2):
- 6'-deoxychalcone metabolism (6 reactions)
- chalcone 2'-O-glucoside biosynthesis (3 reactions)